ESR1-MDM4 complex
Homo sapiens, CORUM

ESR1 positively regulates MDM4 and MDM2 expression, but MDM4 and MDM2 negatively regulate ESR1 expression.

Functions: nucleus; regulation of DNA-templated transcription; cellular response to hormone stimulus
Disease: The expression of MDM4 and MDM2 is elevated in primary human breast cancers of luminal A/B subtypes and associates with ESR1-positive disease.
Drugs: Using gene expression experiments in ZR-75-1 cells, it was shown that 4-hydroxytamoxifen and fulvestrant (ICI 182,780) inhibit the synthesis of ERS1-MDM4 complex subunit MDM4 (PMID: 26909605).
Cell line: ZR-75-1 cells; MCF-7 cells
Purification: coimmunoprecipitation; molecular sieving; fluorescence microscopy
Reference: PMID 26909605

Subunits (2):
- ESR1 (estrogen receptor 1): Estrogen receptor
- MDM4 (MDM4 regulator of p53): Protein Mdm4
